Left side:
- ethyl octadecanoate: CHEBI:84936; formula C20H40O2, charge 0; SMILES CCCCCCCCCCCCCCCCCC(=O)OCC
- H2O [water]: CHEBI:15377; formula H2O, charge 0; SMILES O
Right side:
- ethanol: CHEBI:16236; formula C2H6O, charge 0; SMILES CCO
- octadecanoate: CHEBI:25629; formula C18H35O2, charge -1; SMILES CCCCCCCCCCCCCCCCCC(=O)[O-]
- H(+) [hydron]: CHEBI:15378; formula H, charge 1; SMILES [H+]
Reaction SMILES (left to right): CCCCCCCCCCCCCCCCCC(=O)OCC.[H]O[H]>>CCO.CCCCCCCCCCCCCCCCCC(=O)[O-].[H+]
Status: approved, chemically balanced.

Enzymes curated in Swiss-Prot (1 proteins, 1 organisms):
- Saccharomyces cerevisiae (strain ATCC 204508 / S288c) (Baker's yeast): YJU3, Monoglyceride lipase (P28321; physiological direction left-to-right; experimental; PMID:27036938)

Literature: PMID:27036938

These participants make up RHEA:50316: ethyl octadecanoate + H2O = ethanol + octadecanoate + H(+)
Gene Ontology function: GO:0030339 fatty-acyl-ethyl-ester synthase activity
Specific form of: a long-chain fatty acyl ethyl ester + H2O = a long-chain fatty acid + ethanol + H(+) (RHEA:16641)
